Cks2 (MGI:MGI:1913447)
GO-CAM causal activity model. Organism: Mus musculus.

Annotated activities:
- Cks2 has chromatin binding [direct assay: PMID 18625720]
- Cks2 acts causally upstream of or within mitotic cell cycle phase transition [genetic interaction: PMID 18625720]
- Cks2 acts causally upstream of or within regulation of transcription by RNA polymerase II [genetic interaction: PMID 18625720]
- Cks2 acts causally upstream of or within meiosis I (occurs in female germ cell) [mutant phenotype: PMID 12714746]
- Cks2 acts causally upstream of or within meiosis I (occurs in male germ cell) [mutant phenotype: PMID 12714746]
- Cks2 acts causally upstream of or within embryo development (occurs in morula-stage conceptus) [genetic interaction: PMID 18625720]
- Cks2 acts causally upstream of or within cell population proliferation (acts on population of fibroblast) [genetic interaction: PMID 18625720]